N-formylanthranilate (Homo sapiens): relations recorded in Recon X
These relations were computed from reaction records, so a cited paper may support only one of the underlying steps.

N-formylanthranilate is produced from N-formyl-L-kynurenine; anthranilate [PMID 4140137, 4190298]; formate [PMID 4140137, 4190298].
N-formylanthranilate is used to produce anthranilate [PMID 4140137, 4190298]; formate [PMID 4140137, 4190298].